Possible Homo sapiens genes, matched automatically to the figure's text: RHOA, ROCK1, S1PR2, TLR5, TLR1, TLR6, TLR2, CD36, CD14, TLR4, MYD88, TRAF6, TBK1, IRF3, NLRP3, IL1B

Caption: This schematic illustrates how intestinal dysbiosis drives systemic inflammation through multiple signaling pathways. Under disease states, microbiota alterations lead to the accumulation of histamine, LPS, and PAMPs, alongside a shift in the bile acid profile. Elevated histamine activates the H1R-Ca²⁺-PKC-IKK axis, triggering NF-κB nuclear translocation. LPS and other PAMPs engage TLR4 and other TLRs, activating the MyD88-dependent pathway (leading to the activation of NF-κB, p38/JNK, and AP-1) and the TRIF-dependent pathway (involving TBK1/IKKi and IRF3). In the bile acid signaling branch, reduced DCA levels weaken the TGR5-cAMP-PKA/Epac inhibitory axis, thereby diminishing the suppression of the NLRP3 inflammasome and NF-κB, while also contributing to the downregulation of FXR. Concurrently, TCA promotes inflammatory responses via the S1PR2-RhoA/ROCK1 pathway. These converged signals drive the release of pro-inflammatory cytokines (TNF-α, IL-6, IL-1β) and disrupt tight junction proteins (Occludin, Claudins, and ZO-1), ultimately exacerbating tissue injury. AP-1 Activator protein 1, cAMP Cyclic adenosine monophosphate, CD14/CD36 Cluster of differentiation 14/36, DCA Deoxycholic acid, Epac Exchange protein directly activated by cAMP, FXR Farnesoid X receptor, H1R Histamine receptor 1, IFN-β Interferon-beta, IKK IκB kinase, IKKi IκB kinase-epsilon, IRF3 Interferon regulatory factor 3, JNK c-Jun N-terminal kinase, LPS Lipopolysaccharide, MyD88 Myeloid differentiation primary response 88, NF-κB Nuclear factor-kappa B, NLRP3 NOD-like receptor protein 3, PAMPs Pathogen-associated molecular patterns, PKA Protein kinase A, PKC Protein kinase C, RhoA/ROCK1 Ras homolog family member A/Rho-associated protein kinase 1, ROS Reactive oxygen species, S1PR2 Sphingosine-1-phosphate receptor 2, TBK1 TANK-binding kinase 1, TCA Taurocholic acid, TGR5 Takeda G protein-coupled receptor 5, TLR4 Toll-like receptor 4, TNF-α/IL-6/IL-1β Tumor necrosis factor-alpha/Interleukin-6/Interleukin-1 beta, TRIF TIR-domain-containing adapter-inducing interferon-β, ZO-1 Zonula occludens-1
Paper: Microbial landscapes in dairy cow diseases: from localized dysbiosis to inter-organ axes. Pei Zhong, et al. NPJ Biofilms Microbiomes. 2026;12(NA). PMC13276295, F2
Pathway figure: Principal molecular mechanisms underlying inter-organ axis crosstalk and systemic integration under pathological conditions
